References for The Azo-PMA Nucleic Acid & Protein NanoPore (Azo-PMA NP-NP) Family (TC 1.D.326)
============================================================

Qi, G., X. Chen, D. Liu, M. Ren, R. Tian, and L. Liang. (2025). Azo-PMA nanopores of sub-20 nm length for unimolecular resolution of nucleic acids and proteins. Talanta 285: 127402.